Alnumycin biosynthetic gene cluster (DoBISCUIT) (part 2 of 2)

Organism: Streptomyces sp. CM020; strain CM020

- alnO (Alnu_00160, EU852062 13510-13052, -): pyridoxamine 5'-phosphate oxidase-like FMN-binding domain protein. coenzyme F420; 5.2 function unknown
  PMID 18940666: Characterization of the alnumycin gene cluster reveals unusual gene products for pyran ring formation and dioxan biosynthesis. (Chem Biol. , 2008) Curator's comment: alnumycin gene clusterのクローニング、シークエンス。 aln2-alnT2の領域をS.albusに導入して、alnumycin産生されることを確認している。 AlnO: Oxidoreductase, pyridoxine 5'-phosphate oxidase quinone形成に必要な酸化は自発的もしくはAlnOが関与か? それはまだ確立されていない。 AlnOの機能推定に至る詳細記載なし。 Related Reference ACC O52559 NITE Rifam_00390 PmId PMID 16079331: Identification of tailoring genes involved in the modification of the polyketide backbone of rifamycin B by Amycolatopsis mediterranei S699. (Microbiology. , 2005) Curator's comment: Blast 37th, id30%, 1e-05 Amycolatopsis mediterranei_Orf3 Putative uncharacterized protein Orf3 Knock-out mutantの表現型パターンはwildと変わらないが、wildより約40%多いrifamycin Bを産生することから、Orf3はrifamycin B産生の調節に関与することが示唆される。 Family/Domain FD IPR011576 Curator's comment: [IPR011576] Pyridoxamine 5'-phosphate oxidase-like, FMN-binding domain (Domain) function; pyridoxamine-phosphate oxidase activity, FMN binding
- aln5 (Alnu_00170, EU852062 14040-13510, -): hypothetical protein. 5.3 uncharacterized protein (biosynthesis involved)
  PMID 18940666: Characterization of the alnumycin gene cluster reveals unusual gene products for pyran ring formation and dioxan biosynthesis. (Chem Biol. , 2008) Curator's comment: alnumycin gene clusterのクローニング、シークエンス。 aln2-alnT2の領域をS.albusに導入して、alnumycin産生されることを確認している。 Aln5: Involved in pyran ring formation aln4 or aln5の不活化mutantはalnumycin産生をなくし、唯一の産物としてDMACに似たshunt産物K1115Aを産生する。 Aln5はalnumycin pathwayにおいて、reductase Aln4のaccessory proteinとして機能するかもしれない。 -- >補足 [PMID: 22474343](2012)において、Aln4はpyran環形成ではなく、dioxane部分の形成に関与することがわかっている。このdioxane部分の形成にAln5は必要とされない。AlnA, AlnB, Aln6, Aln4が関与する。
- aln6 (Alnu_00180, EU852062 15116-14037, -): oxidase. dioxan moiety; 3.3 modification reduction
  PMID 18940666: Characterization of the alnumycin gene cluster reveals unusual gene products for pyran ring formation and dioxan biosynthesis. (Chem Biol. , 2008) PMID 22474343: Biosynthetic pathway toward carbohydrate-like moieties of alnumycins contains unusual steps for C-C bond formation and cleavage. (Proc Natl Acad Sci U S A. , 2012) Curator's comment: [PMID: 18940666](2008) alnumycin gene clusterのクローニング、シークエンス。 aln2-alnT2の領域をS.albusに導入して、alnumycin産生されることを確認している。 Aln6: Oxidase(Tailoring) Aln6とAln7は、ActVA-ORF3 homologues. 配列解析のみ。actinorhodin VA領域の論文[PMID: 1766437]を参照し機能提唱している。 -- [PMID: 22474343](2012) cluster論文のグループがdioxane部分の形成について調査した続報。 aln6 mutantは、 ・K1115A ・furanose型ribose unitを含むAlnumycin Cs(epimeric pair) ・pyranose型ribose unitを含むAlnumycin D (shunt産物) を蓄積、Alnumycin A非産生。 Alnumycin Cs + Aln6 から Alnumycin Bs が産生された。 この反応でAlnumycin Bs形成に伴い、O2消費、H2O2形成が見られたので、Aln6をoxidaseとして同定。 [5-13C] and [1-13C] D-ribose取り込みによりC1'-C2' cleavage siteを検証。 Alnumycin Bsにおけるpositions 5' and 1' でそれぞれ濃縮が見られた。 以上の結果から提唱されているAlnumycin Cs→Alnumycin Bsへの酸化的再編成過程は非常に複雑で、さらなる詳細な生化学的、構造的特徴づけを必要とするとのこと。 しかし自分たちのデータから、Aln6をalnumycin oxidase/riboisomeraseとして明解に同定できるとも言っている。 基質prealnumycin, NADPH, D-ribose-5-phosphate, AlnA, AlnB, Aln6, and Aln4のOne-Pot Enzymatic Synthesisで、Alnumycin Aの合成可能。 Related Reference ACC Q93IZ2 NITE Actino_00090 PmId PMID 1766437: Organisation and functions of the actVA region of the actinorhodin biosynthetic gene cluster of Streptomyces coelicolor. (Mol Gen Genet. , 1991) Cur
- alnB (Alnu_00190, EU852062 15880-15197, -): phosphatase. dioxan moiety C-ribosylation; 3.4 other modification
  PMID 18940666: Characterization of the alnumycin gene cluster reveals unusual gene products for pyran ring formation and dioxan biosynthesis. (Chem Biol. , 2008) PMID 22474343: Biosynthetic pathway toward carbohydrate-like moieties of alnumycins contains unusual steps for C-C bond formation and cleavage. (Proc Natl Acad Sci U S A. , 2012) PMID 23297194: Structural basis for C-ribosylation in the alnumycin A biosynthetic pathway. (Proc Natl Acad Sci U S A. , 2013) PMID 24015959: Chemoenzymatic synthesis of novel C-ribosylated naphthoquinones. (ACS Chem Biol. , 2013) Curator's comment: [PMID: 18940666](2008) alnumycin gene clusterのクローニング、シークエンス。 aln2-alnT2の領域をS.albusに導入して、alnumycin産生されることを確認している。 AlnB: Phosphatase, phosphoglycolate phosphatase haloacid dehalogenase superfamily (HAD)に属する。 alnA, alnBの両方が削除されたmutantは、dioxan部分を欠いたprealnumycinを産生。 double mutantをどちらかひとつの遺伝子では補完できず、prealnumycinが主要産物のままだった。 alnA, alnB両方を含むplasmidで補完され、alnumycin産生を復旧した。 よって、両遺伝子産物がdioxan部分の生合成と付着に必要であることが確認された。 また、prealunamycinの構造から、dioxan部分はできあがってからaglyconeに付着されることが示唆される。 -- [PMID: 22474343](2012) cluster論文のグループがdioxane部分の形成について調査した続報。 ラベルしたD-riboseの取り込み実験から、dioxane unit全体がD-ribose-5-phosphateまたはペントースリン酸経路由来の近しく関連した代謝産物から生ずると考えられた。 AlnA, AlnB, prealnumycin, D-ribose-5-phosphateを反応させると、dioxane部分の代わりにfuranose部分のあるalnumycin C(C-1' spimeric pair)を産生。 D-ribose-5-phosphateの代わりに、D-ribulose-5-phosphateでも効率的に反応できる。 dioxane部分の代わりにpyranose部分のあるalnumycin Dは、NAD(P)Hの存在下で、還元条件下でのみ、思いがけなく検出された。 実験から、AlnAがC8-C1' 結合の形成
- alnA (Alnu_00200, EU852062 16797-15877, -): C-glycosynthase. dioxan moiety C-ribosylation; 3.4 other modification
  PMID 18940666: Characterization of the alnumycin gene cluster reveals unusual gene products for pyran ring formation and dioxan biosynthesis. (Chem Biol. , 2008) PMID 22474343: Biosynthetic pathway toward carbohydrate-like moieties of alnumycins contains unusual steps for C-C bond formation and cleavage. (Proc Natl Acad Sci U S A. , 2012) PMID 23297194: Structural basis for C-ribosylation in the alnumycin A biosynthetic pathway. (Proc Natl Acad Sci U S A. , 2013) PMID 24015959: Chemoenzymatic synthesis of novel C-ribosylated naphthoquinones. (ACS Chem Biol. , 2013) PMID 25081867: Molecular evolution of the bacterial pseudouridine-5'-phosphate glycosidase protein family. (FEBS J. , 2014) Curator's comment: [PMID: 18940666](2008) alnumycin gene clusterのクローニング、シークエンス。 aln2-alnT2の領域をS.albusに導入して、alnumycin産生されることを確認している。 AlnA: Involved in dioxan synthesis/attachment 配列解析での機能推定不可。 alnA, alnBの両方が削除されたmutantは、dioxan部分を欠いたprealnumycinを産生。 double mutantをどちらかひとつの遺伝子では補完できず、prealnumycinが主要産物のままだった。 alnA, alnB両方を含むplasmidで補完され、alnumycin産生を復旧した。 よって、両遺伝子産物がdioxan部分の生合成と付着に必要であることが確認された。 またprealunamycinの構造から、dioxan部分はできあがってからaglyconeに付着されることが示唆される。 --- [PMID: 22474343](2012) cluster論文のグループがdioxane部分の形成について調査した続報。 ラベルしたD-riboseの取り込み実験から、dioxane unit全体がD-ribose-5-phosphateまたはペントースリン酸経路由来の近しく関連した代謝産物から生ずると考えられた。 AlnA, AlnB, prealnumycin, D-ribose-5-phosphateを反応させると、dioxane部分の代わりにfuranose部分のあるalnumycin C(C-1' spimeric pair)を産生。 D-ribose-5-phosphateの代わりに、D-ribulose-5-phosphateでも効率的に反応できる。 dioxan
- aln7 (Alnu_00210, EU852062 16988-18046, +): hypothetical protein. 5.4 hypothetical protein
  PMID 18940666: Characterization of the alnumycin gene cluster reveals unusual gene products for pyran ring formation and dioxan biosynthesis. (Chem Biol. , 2008) Curator's comment: alnumycin gene clusterのクローニング、シークエンス。 aln2-alnT2の領域をS.albusに導入して、alnumycin産生されることを確認している。 Aln7: Oxidase(Tailoring) Aln6とAln7は、ActVA-ORF3 homologues. 配列解析のみ。actinorhodin VA領域の論文[PMID: 1766437]を参照して、機能提唱。 Related Reference ACC B6SEG3 NITE Alnu_00180 PmId PMID 22474343: Biosynthetic pathway toward carbohydrate-like moieties of alnumycins contains unusual steps for C-C bond formation and cleavage. (Proc Natl Acad Sci U S A. , 2012) Curator's comment: Blast 4th, id37%, 7e-46 Streptomyces sp. CM020_aln6 Aln6 cluster論文のグループがdioxane部分の形成について調査した続報。 aln6 mutantは、 ・K1115A ・furanose型ribose unitを含むAlnumycin Cs(epimeric pair) ・pyranose型ribose unitを含むAlnumycin D (shunt産物) を蓄積、Alnumycin A非産生。 Alnumycin Cs + Aln6 から Alnumycin Bs が産生された。 この反応でAlnumycin Bs形成に伴い、O2消費、H2O2形成が見られたので、Aln6をoxidaseとして同定。 [5-13C] and [1-13C] D-ribose取り込みによりC1'-C2' cleavage siteを検証。 Alnumycin Bsにおけるpositions 5' and 1' でそれぞれ濃縮が見られた。 以上の結果から提唱されているAlnumycin Cs→Alnumycin Bsへの酸化的再編成過程は非常に複雑で、さらなる詳細な生化学的、構造的特徴づけを必要とするとのこと。 しかし自分たちのデータから、Aln6をalnumycin oxidase/riboisomeraseとして明解に同定できるとも言っている。 基質prealnumycin, NADPH, D-ribose-5-phosphate, AlnA, AlnB, Aln6, and Aln4のOne-Pot Enzymatic Synthesisで、Alnumycin Aの合成可能。 この論文でAln7については触れられていない。 ACC Q93IZ2 NITE Actino_00090 PmId PMID 1766437: Organisation and functions of the actVA region of the actinorhodin 
- alnR3 (Alnu_00220, EU852062 19009-18194, -): putative transcriptional regulator. SARP family; 4.1 transcriptional regulator
  PMID 18940666: Characterization of the alnumycin gene cluster reveals unusual gene products for pyran ring formation and dioxan biosynthesis. (Chem Biol. , 2008) Curator's comment: alnumycin gene clusterのクローニング、シークエンス。 aln2-alnT2の領域をS.albusに導入して、alnumycin産生されることを確認している。 AlnR3: SARP family regulator SARP familyのpathway-specific antibiotic biosynthesis activatorsと配列類似あり。 Related Reference ACC Q9XCC4 PmId PMID 11985721: Differential roles of two SARP-encoding regulatory genes during tylosin biosynthesis. (Mol Microbiol. , 2002) PMID 16942604: Regulation of tylosin biosynthesis involving 'SARP-helper' activity. (Mol Microbiol. , 2006) Curator's comment: Blast 17th, id56%, 5e-64 Streptomyces fradiae_tylS Hypothetical pathway specific regulatory protein TylS --- [PMID:11985721](2002) tylSはtylosin産生に必須。 TysSはtylRなどの遺伝子発現を調節する。 -- [PMID:16942604](2006) TylSでtylUは調節される。 tylU破壊でTylRが減少し、tylosin収量が80%になる。 TylS and TylUは、tylRの発現を促進するために協調して働く。 ACC P25047 NITE Adria_00210 PmId PMID 1729206: Regulation of secondary metabolism in Streptomyces spp. and overproduction of daunorubicin in Streptomyces peucetius. (J Bacteriol. , 1992) PMID 7868593: Functional characterization and transcriptional analysis of the dnrR1 locus, which controls daunorubicin biosynthesis in Streptomyces peucetius. (J Bacteriol. , 1995) PMID 8971703: Purification and characterization of the DNA-binding protein DnrI, a transcriptional factor of daunorubicin biosynthesis in Streptomyces peucetius. (Mol Microbiol. , 1996) 
- aln8 (Alnu_00230, EU852062 19916-19359, -): hypothetical protein. 5.4 hypothetical protein
  PMID 18940666: Characterization of the alnumycin gene cluster reveals unusual gene products for pyran ring formation and dioxan biosynthesis. (Chem Biol. , 2008) Curator's comment: alnumycin gene clusterのクローニング、シークエンス。 aln2-alnT2の領域をS.albusに導入して、alnumycin産生されることを確認している。 Aln8: Unknown
- alnT1 (Alnu_00240, EU852062 21759-20218, -): putative drug resistance transporter. 4.3 transport
  PMID 18940666: Characterization of the alnumycin gene cluster reveals unusual gene products for pyran ring formation and dioxan biosynthesis. (Chem Biol. , 2008) Curator's comment: alnumycin gene clusterのクローニング、シークエンス。 aln2-alnT2の領域をS.albusに導入して、alnumycin産生されることを確認している。 AlnT1: Transporter 配列解析からの提唱。 Related Reference ACC P46105 NITE Actino_00140 PmId PMID 1878971: The act cluster contains regulatory and antibiotic export genes, direct targets for translational control by the bldA tRNA gene of Streptomyces. (Cell. , 1991) PMID 8636024: Production of actinorhodin-related "blue pigments" by Streptomyces coelicolor A3(2). (J Bacteriol. , 1996) PMID 17644591: Investigation of transcription repression and small-molecule responsiveness by TetR-like transcription factors using a heterologous Escherichia coli-based assay. (J Bacteriol. , 2007) PMID 17338074: Initiation of actinorhodin export in Streptomyces coelicolor. (Mol Microbiol. , 2007) Curator's comment: Blast 12th, id38%, 1e-85 Streptomyces coelicolor_actII-ORF2 Probable actinorhodin transporter [Actino_00140]drug resistance transporter -- [PMID: 1878971](1991) actinorhodin biosynthetic gene clusterのactII領域の解析論文。 ActII-ORF2は、排出によって抵抗性を与える膜貫通タンパクに似ている。 TMSs=13 actII-ORF1, actII-ORF2, or actII-ORF3の破壊はactinorhodin生合成を妨げない。 actII-ORF2/ORF3 mutationsは(たぶん酸性型の)抗生物質を細胞内に蓄積し、抗生物質排出が妨げられている。 確認しているのは青色色素として。 -- [PMID: 8636024](1996) double actII-ORF2/3 mutantはactinorhodin関連物質の細胞外排出が阻害される。 actII-ORF3 mutantは細胞外排出を阻害しないので、actII-ORF2が細胞外
- alnR8 (Alnu_00250, EU852062 21851-22351, +): putative MarR family transcriptional regulator. 4.1 transcriptional regulator
  PMID 18940666: Characterization of the alnumycin gene cluster reveals unusual gene products for pyran ring formation and dioxan biosynthesis. (Chem Biol. , 2008) Curator's comment: alnumycin gene clusterのクローニング、シークエンス。 aln2-alnT2の領域をS.albusに導入して、alnumycin産生されることを確認している。 AlnR8: MarR family regulator 配列解析からMarR familyのregulatorであると提唱されている。 Family/Domain FD IPR000835 Curator's comment: [IPR000835] HTH transcriptional regulator, MarR (Family) function; sequence-specific DNA binding transcription factor activity
- alnR4 (Alnu_00260, EU852062 22454-23746, +): putative two-component system histidine kinase. 5.1 general function
  PMID 18940666: Characterization of the alnumycin gene cluster reveals unusual gene products for pyran ring formation and dioxan biosynthesis. (Chem Biol. , 2008) Curator's comment: alnumycin gene clusterのクローニング、シークエンス。 aln2-alnT2の領域をS.albusに導入して、alnumycin産生されることを確認している。 AlnR4: Two-component sensory kinase 配列解析からの提唱。 AlnR4/AlnR5はtwo-component sensory kinase/response regulatorsのpair. Related Reference ACC O34757 PmId PMID 15090506: The membrane fluidity sensor DesK of Bacillus subtilis controls the signal decay of its cognate response regulator. (J Bacteriol. , 2004) Curator's comment: Blast 76th, id34%, 8e-23, N末イマイチ(膜貫通ドメインあり) B.subtilis_desK Sensor histidine kinase desK DesKのC末がautokinaseで、DesRにリン酸パスを行なっていることを示している。 また、DesKのN末にある膜貫通領域がsenseに必須であるとも言っている。 Family/Domain FD IPR011712 Curator's comment: [IPR011712] Signal transduction histidine kinase, subgroup 3, dimerisation and phosphoacceptor domain (Domain) function; GO:0000155 two-component sensor activity GO:0046983 protein dimerization activity
- alnR5 (Alnu_00270, EU852062 24374-23769, -): putative two-component system response regulator. 4.1 transcriptional regulator
- alnI (Alnu_00280, EU852062 24879-25877, +): putative beta-ketoacyl synthase. 2.2 modification addition of starter unit
  domain order (lower case is inactive): KS
  PMID 18940666: Characterization of the alnumycin gene cluster reveals unusual gene products for pyran ring formation and dioxan biosynthesis. (Chem Biol. , 2008) PMID 19047004: Ketosynthase III as a gateway to engineering the biosynthesis of antitumoral benastatin derivatives. (J Biotechnol. , 2009) Curator's comment: [PMID: 18940666](2008) alnumycin gene clusterのクローニング、シークエンス。 aln2-alnT2の領域をS.albusに導入して、alnumycin産生されることを確認している。 AlnI: Starter unit ketoacyl synthase 配列解析からの提唱。 AlnIJKは、alnumycinの構造から推測されるC4 butyryl-CoA starter unitの合成に関与する。 各タンパクは同じ鎖長のfrenolicinを生合成経路に見られるものと似ている。 R1128と類似した様式でstarter生合成をすると示唆される。 --- [PMID:19047004](2009) benastatinのstarter unit形成遺伝子BenQに関する論文。 ?benQ mutantでは直鎖butyryl-CoAと分枝鎖isohexanoyl-CoAがstarter位置にある派生体が得られ、これは内在性FASのFabHに由来すると考えられている。 一方、通常のpentyl基のあるbenastatinsはBenQを備えた株で独占的に検出された。 ?benQ mutantはalnumycin生合成gene cluster由来のbutyrate starter unit生合成genes(alnIJK)で補完されると、butyrate-primed hexacyclic benastatin derivativesの産生を10倍に拡大したので、AlnI は内在性のFAS FabHよりはるかに効率的であることがわかった。 Related Reference ACC O68915 NITE Fren_00090 PmId PMID 12767243: Ketosynthases in the initiation and elongation modules of aromatic polyketide synthases have orthogonal acyl carrier protein specificity. (Biochemistry. , 2003) Curator's comment: Blast 2nd, id69%, 1e-111 Streptomyces roseofulvus_frnI Putative four carbon starter unit synthase [Fren_00090]beta-ketoacyl synthase ・2 priming KSs = ZhuH, FrenI ・2 elongation KSs(+CLF) = actI-ORF1+ORF2, tcmK+L ・6 ACPs = FrenN, FrenJ, Z
- alnH (Alnu_00290, EU852062 25874-26416, +): NADH-dependent FMN reductase. two-component system C-8 hydroxylate; 3.3 modification reduction
- alnR6 (Alnu_00300, EU852062 27090-26434, -): putative two-component system response regulator. 4.1 transcriptional regulator
  PMID 18940666: Characterization of the alnumycin gene cluster reveals unusual gene products for pyran ring formation and dioxan biosynthesis. (Chem Biol. , 2008) Curator's comment: alnumycin gene clusterのクローニング、シークエンス。 aln2-alnT2の領域をS.albusに導入して、alnumycin産生されることを確認している。 AlnR6: Two-component response regulator 配列解析からの提唱。 AlnR7/AlnR6はtwo-component sensory kinase/response regulatorsのpair. Family/Domain FD IPR001789, IPR000792 Curator's comment: [IPR001789] Signal transduction response regulator, receiver domain (Domain) [IPR000792] Transcription regulator LuxR, C-terminal (Domain)
- alnR7 (Alnu_00310, EU852062 28232-27087, -): putative two-component system histidine kinase. 5.1 general function
  PMID 18940666: Characterization of the alnumycin gene cluster reveals unusual gene products for pyran ring formation and dioxan biosynthesis. (Chem Biol. , 2008) Curator's comment: alnumycin gene clusterのクローニング、シークエンス。 aln2-alnT2の領域をS.albusに導入して、alnumycin産生されることを確認している。 AlnR7: Two-component sensory kinase 配列解析からの提唱。 AlnR7/AlnR6はtwo-component sensory kinase/response regulatorsのpair. Family/Domain FD IPR011712, IPR003594 Curator's comment: [IPR011712] Signal transduction histidine kinase, subgroup 3, dimerisation and phosphoacceptor domain (Domain) [IPR003594] ATPase-like, ATP-binding domain (Domain)
- alnT2 (Alnu_00320, EU852062 30892-28667, -): hypothetical protein. 5.4 hypothetical protein

PKS Type: TypeII
Starter Unit: butyryl-ACP
Chain Length: 8
Sugar Unit: none
Classification: Naphthoquinone, Benzoisochromanequinone (BIQ)-related
Activity: Antitumor, Gyrase inhibitory, Topoisomerase inhibitory
Composition: C22H24O8, Alnumycin

References
Characterization of the alnumycin gene cluster reveals unusual gene products for pyran ring formation and dioxan biosynthesis. Oja T, Palmu K, Lehmussola H, Lepparanta O, Hannikainen K, Niemi J, Mantsala P, Metsa-Ketela M. Chem Biol. 15 (2008) 1046-57, PMID 18940666
Ketosynthase III as a gateway to engineering the biosynthesis of antitumoral benastatin derivatives. Xu Z, Metsa-Ketela M, Hertweck C. J Biotechnol. 140 (2009) 107-13, PMID 19047004
Characterization of the Two-Component Monooxygenase System AlnT/AlnH Reveals Early Timing of Quinone Formation in Alnumycin Biosynthesis. Grocholski T, Oja T, Humphrey L, Mantsala P, Niemi J, Metsa-Ketela M. J Bacteriol. 194 (2012) 2829-36, PMID 22467789
Biosynthetic pathway toward carbohydrate-like moieties of alnumycins contains unusual steps for C-C bond formation and cleavage. Oja T, Klika KD, Appassamy L, Sinkkonen J, Mantsala P, Niemi J, Metsa-Ketela M. Proc Natl Acad Sci U S A. 109 (2012) 6024-9, PMID 22474343
Structural basis for C-ribosylation in the alnumycin A biosynthetic pathway. Oja T, Niiranen L, Sandalova T, Klika KD, Niemi J, Mantsala P, Schneider G, Metsa-Ketela M. Proc Natl Acad Sci U S A. 110 (2013) 1291-6, PMID 23297194
Biosynthetic conclusions from the functional dissection of oxygenases for biosynthesis of actinorhodin and related streptomyces antibiotics. Taguchi T, Yabe M, Odaki H, Shinozaki M, Metsa-Ketela M, Arai T, Okamoto S, Ichinose K. Chem Biol. 20 (2013) 510-20, PMID 23601640
Chemoenzymatic synthesis of novel C-ribosylated naphthoquinones. Blauenburg B, Oja T, Klika KD, Metsa-Ketela M. ACS Chem Biol. 8 (2013) 2377-82, PMID 24015959
Molecular evolution of the bacterial pseudouridine-5'-phosphate glycosidase protein family. Thapa K, Oja T, Metsa-Ketela M. FEBS J. 281 (2014) 4439-49, PMID 25081867